A human network variation map (an asterisk marks a variant)

Members
TGF-beta signaling pathway (N00063): TGFB -> (TGFBR2+TGFBR1) -> (SMAD2,SMAD3) == SMAD4
TGFBR2-reduced expression to TGF-beta signaling pathway (N00241): (TGFBR2*+TGFBR1) // (SMAD2,SMAD3)
Mutation-inactivated TGFBR2 to TGF-beta signaling pathway (N00064): (TGFBR2*+TGFBR1) // (SMAD2,SMAD3)
TGFBR1-reduced expression to TGF-beta signaling pathway (N00256): (TGFBR2+TGFBR1*) // (SMAD2,SMAD3)
AML1-EVI1 fusion to TGF-beta signaling pathway (N00106): AML1-EVI1 -| SMAD3 == SMAD4
EVI-1 overexpression to TGF-beta signaling pathway (N00107): EVI1* -| SMAD3 == SMAD4
Mutation-inactivated SMAD2 to TGF-beta signaling pathway (N00065): (TGFBR2+TGFBR1) // (SMAD2*,SMAD3)
HTLV-1 Tax to TGF-beta signaling pathway (N00507): TAX -| (SMAD2,SMAD3)

Name of this map: TGFB signaling (cancer)
KEGG network variation map nt06218, Homo sapiens
Category: Disease view; Cancer signaling
